RHEA:74675: archaeol + AH2 + 2 S-adenosyl-L-methionine = macrocyclic archaeol + 2 5'-deoxyadenosine + 2 L-methionine + A + 2 H(+)

Left side:
- archaeol [2,3-di-O-phytanyl-sn-glycerol]: CHEBI:34227; formula C43H88O3, charge 0; SMILES CC(C)CCC[C@@H](C)CCC[C@@H](C)CCC[C@@H](C)CCOC[C@@H](CO)OCC[C@H](C)CCC[C@H](C)CCC[C@H](C)CCCC(C)C
- AH2 [hydrogen donor]: CHEBI:17499; formula H2R, charge 0; SMILES [H]*[H]
- 2 x S-adenosyl-L-methionine [S-adenosyl-L-methionine zwitterion]: CHEBI:59789; formula C15H23N6O5S, charge 1; SMILES C[S+](CC[C@H]([NH3+])C(=O)[O-])C[C@H]1O[C@@H](n2cnc3c(N)ncnc32)[C@H](O)[C@@H]1O
Right side:
- macrocyclic archaeol: CHEBI:193595; formula C43H86O3, charge 0; SMILES CC1CCC[C@@H](C)CCC[C@@H](C)CCC[C@@H](C)CCOC[C@@H](CO)OCC[C@H](C)CCC[C@H](C)CCC[C@H](C)CCCC(C)CC1
- A [hydrogen acceptor]: CHEBI:13193; formula R, charge 0; SMILES *
- 2 x 5'-deoxyadenosine: CHEBI:17319; formula C10H13N5O3, charge 0; SMILES C[C@H]1O[C@@H](n2cnc3c(N)ncnc32)[C@H](O)[C@@H]1O
- 2 x L-methionine [L-methionine zwitterion]: CHEBI:57844; formula C5H11NO2S, charge 0; SMILES CSCC[C@H]([NH3+])C(=O)[O-]
- 2 x H(+) [hydron]: CHEBI:15378; formula H, charge 1; SMILES [H+]
Reaction SMILES (left to right): CC(C)CCC[C@@H](C)CCC[C@@H](C)CCC[C@@H](C)CCOC[C@@H](CO)OCC[C@H](C)CCC[C@H](C)CCC[C@H](C)CCCC(C)C.[H]*[H].C[S+](CC[C@H]([NH3+])C(=O)[O-])C[C@H]1O[C@@H](N2C=NC3=C2N=CN=C3N)[C@H](O)[C@@H]1O.C[S+](CC[C@H]([NH3+])C(=O)[O-])C[C@H]1O[C@@H](N2C=NC3=C2N=CN=C3N)[C@H](O)[C@@H]1O>>CC1CCC[C@@H](C)CCC[C@@H](C)CCC[C@@H](C)CCOC[C@@H](CO)OCC[C@H](C)CCC[C@H](C)CCC[C@H](C)CCCC(C)CC1.C[C@H]1O[C@@H](N2C=NC3=C(N)N=CN=C32)[C@H](O)[C@@H]1O.C[C@H]1O[C@@H](N2C=NC3=C(N)N=CN=C32)[C@H](O)[C@@H]1O.CSCC[C@H]([NH3+])C(=O)[O-].CSCC[C@H]([NH3+])C(=O)[O-].*.[H+].[H+]
Status: approved, chemically balanced.
Specific form of: a 2,3-di-O-phytanyl-sn-glycerophospholipid + AH2 + 2 S-adenosyl-L-methionine = a macrocyclic archaeaol phospholipid + 2 5'-deoxyadenosine + 2 L-methionine + A + 2 H(+) (RHEA:74687)

Literature: PMID:35318330
